Reaction: Glucuronoarabinoxylan-Oligosaccharides = Glucuronoarabinoxylans + H2O
Not balanced or not checked.

The same reaction in each source database:
- ModelSEED: H2O + Glucuronoarabinoxylans = Glucuronoarabinoxylan-Oligosaccharides

Names: feraxanase; 3.2.1.136-RXN.c; endoarabinoxylanase; feraxan endoxylanase; glucuronoarabinoxylan 1,4-beta-D-xylanohydrolase; glucuronoarabinoxylan 4-beta-D-xylanohydrolase; glucuronoarabinoxylan endo-1,4-beta-xylanase; glucuronoxylan xylanohydrolase; glucuronoxylan xylohydrolase; glucuronoxylanase; 3.2.1.136-RXN.e
EC numbers: 3.2.1.136 (glucuronoarabinoxylan endo-1,4-beta-xylanase)
Source identifiers: ModelSEED rxn17915, ModelSEED rxn17916
MetaNetX MNXR174327
